Organism: Streptococcus pneumoniae (strain Taiwan19F-14)

Sub-pathway: D-tagatose 6-phosphate from D-galactose 6-phosphate
Step 1 of 1: Galactose-6-phosphate isomerase subunit LacA, gene lacA (SPT_1033), UniProt C1CRA4, EC 5.3.1.26
  aldehydo-D-galactose 6-phosphate = keto-D-tagatose 6-phosphate [RHEA:13033]
  Evidence for the pathway: by sequence model
Step 1 of 1: Galactose-6-phosphate isomerase subunit LacB, gene lacB (SPT_1034), UniProt C1CRA5, EC 5.3.1.26
  aldehydo-D-galactose 6-phosphate = keto-D-tagatose 6-phosphate [RHEA:13033]
  Evidence for the pathway: by sequence model

Pathway: D-galactose 6-phosphate degradation (carbohydrate metabolism) in Streptococcus pneumoniae (strain Taiwan19F-14).
